PIP4K2A: innate immunity interactions
Curated in InnateDB. Organism: Homo sapiens.

Complex of 103 interactors (physical association). anti bait coimmunoprecipitation, peripheral blood, PMID 22278372
EGR1 interacts with PIP4K2A (physical association; PIP4K2A dna). chromatin immunoprecipitation assay, prostate cancer cell line, PMID 19032775
ZRANB2 interacts with PIP4K2A (physical association). anti tag coimmunoprecipitation, epithelial cell, embryonic kidney cell line, PMID 26186194